MIBiG BGC0000667: PR-toxin

Organism: Penicillium roqueforti FM164 (NCBI taxon 1365484)
Biosynthetic class: terpene
Locus: HG792016.1, positions 3342234-3350182
Annotation: completeness unknown, quality questionable.

Compounds
- PR-toxin: C17H20O6, 320.1260 Da; SMILES CC1C(C2C(O2)C3=CC(=O)C4(CC13C)C(O4)(C)C=O)OC(=O)C; structure evidence: NMR [doi:10.1016/0040-4020(75)85003-4]; Mass spectrometry [doi:10.1016/0040-4020(75)85003-4]; Chemical derivatisation [doi:10.1016/0040-4020(75)85003-4]; database ids pubchem:440907, npatlas:NPA009783

Genes, in cluster order
- PROQFM164_S02g001464 (CDM31314.1): Short-chain dehydrogenase/reductase SDR. predicted role: biosynthetic, additional
- ARI1 (PROQFM164_S02g001465, CDM31315.1): Aristolochene synthase. predicted role: biosynthetic; domains Terpene_synth_C
- PROQFM164_S02g001466 (CDM31316.1): FAD-binding, type 2. predicted role: biosynthetic, additional
- PROQFM164_S02g001467 (CDM31317.1): Short-chain dehydrogenase/reductase SDR. predicted role: biosynthetic, additional; domain order PKS_KR

References: PMID 24239699, PMID 27921136, doi:10.1016/0040-4020(75)85003-4